Pathway: peptidyl-diphthamide biosynthesis
Organism: Methanococcus aeolicus (strain ATCC BAA-1280 / DSM 17508 / OCM 812 / Nankai-3)

Class: Protein modification

Member: Diphthine synthase, gene dphB (Maeo_0435), UniProt A6UU49, EC 2.1.1.98
  2-[(3S)-amino-3-carboxypropyl]-L-histidyl-[translation elongation factor 2] + 3 S-adenosyl-L-methionine = diphthine-[translation elongation factor 2] + 3 S-adenosyl-L-homocysteine + 3 H(+) [RHEA:36415]
  Evidence for the pathway: by sequence model
